NAT8B (Homo sapiens): relations recorded in Comparative Toxicogenomics Database
This database curates links between chemicals and genes. Its gene-to-gene pairs are inferred by rule, often only because both genes are linked to the same chemical, so the cited papers may not show a direct effect.

NAT8B is affected by CGP 52608 [PMID 28238834]; aflatoxin B1 [PMID 21641981, 27153756]; benzo[a]pyrene [PMID 27901495]; calcitriol [PMID 27107558]; copper(II) sulfate [PMID 19549813]; sodium arsenite [PMID 29301061]; titanium dioxide [PMID 34973136]; valproic acid [PMID 29154799]; zoledronic acid [PMID 24714768].
NAT8B is in a complex with RORA.